# aspartyl-tRNA synthetase (Aspartate--tRNA(Asp/Asn) ligase, aspS, UniProt B7UXW9)

Organism: Pseudomonas aeruginosa LESB58
EC: 6.1.1.23

## Function
Aspartyl-tRNA synthetase with relaxed tRNA specificity since it is able to aspartylate not only its cognate tRNA(Asp) but also tRNA(Asn). Reaction proceeds in two steps: aspartate is first activated by ATP to form Asp-AMP and then transferred to the acceptor end of tRNA(Asp/Asn).

## Reactions catalysed
L-Aspartic acid + Adenosine triphosphate + Hydrogen Ion + tRNA(Asp) => Pyrophosphate + Adenosine monophosphate + L-Aspartyl-tRNA(Asp)